Class: enzyme

Ligands:
s-allylglycine (inhibitor, inhibition, selective; human)

Target: Glutamic acid decarboxylase 1
Family: Decarboxylases; GABA turnover
Genes: human GAD1; mouse Gad1; rat Gad1